MNXR164545: iron(III) salmochelin esterase

Reaction: H(+) (MNXM1) + Fe(III)-{N-(2,3-dihydroxybenzoyl)-L-seryl-[N-(C-5-[deoxy-beta-D-glucosyl]-2,3-dihydroxybenzoyl)-L-serine]2} (MNXM747345) + H2O (WATER) = Fe(III)-{N-(2,3-dihydroxybenzoyl)-L-seryl-N-(C-5-[deoxy-beta-D-glucosyl]-2,3-dihydroxybenzoyl)-L-serine} (MNXM747347) + N-(C-5-[deoxy-beta-D-glucosyl]-2,3-dihydroxybenzoyl)-L-serine (MNXM747350)
Mass and charge balanced.
Compounds:
- H(+) (MNXM1; mnx:PROTON), H, charge 1, SMILES [H+]
- Fe(III)-{N-(2,3-dihydroxybenzoyl)-L-seryl-[N-(C-5-[deoxy-beta-D-glucosyl]-2,3-dihydroxybenzoyl)-L-serine]2} (MNXM747345; chebi:143773), C42H42FeN3O26, charge -4, SMILES O=C1N[C@H](C(=O)[O-])COC(=O)[C@@H]2COC(=O)[C@H](CO)NC(=O)C3=C4O[Fe-3]56(OC7=CC([C@@H]8O[C@H](CO)[C@@H](O)[C@H](O)[C@H]8O)=CC1=C7O5)(OC4=CC=C3)OC1=CC([C@@H]3O[C@H](CO)[C@@H](O)[C@H](O)[C@H]3O)=CC(=C1O6)C(=O)N2
- H2O (WATER; mnx:WATER), H2O, charge 0, SMILES [H]O[H]
- Fe(III)-{N-(2,3-dihydroxybenzoyl)-L-seryl-N-(C-5-[deoxy-beta-D-glucosyl]-2,3-dihydroxybenzoyl)-L-serine} (MNXM747347; chebi:143775), C26H25FeN2O16, charge -2, SMILES O=C1N[C@H](C(=O)[O-])COC(=O)[C@H](CO)NC(=O)C2=C3O[Fe-]4(OC5=CC([C@@H]6O[C@H](CO)[C@@H](O)[C@H](O)[C@H]6O)=CC1=C5O4)OC3=CC=C2
- N-(C-5-[deoxy-beta-D-glucosyl]-2,3-dihydroxybenzoyl)-L-serine (MNXM747350; chebi:143778), C16H20NO11, charge -1, SMILES O=C(N[C@@H](CO)C(=O)[O-])C1=C(O)C(O)=CC([C@@H]2O[C@H](CO)[C@@H](O)[C@H](O)[C@H]2O)=C1
EC numbers: 3.1.1.109 (iron(III) salmochelin esterase)

The same reaction in each source database:
- MetaCyc RXN-20010: iron(III)-[salmochelin S2] complex + H2O + H+ => iron(III)-[salmochelin S1] complex + salmochelin SX
- Rhea 60400: Fe(III)-{N-(2,3-dihydroxybenzoyl)-L-seryl-[N-(C-5-[deoxy-beta-D-glucosyl]-2,3-dihydroxybenzoyl)-L-serine]2} + H2O + H(+) = Fe(III)-{N-(2,3-dihydroxybenzoyl)-L-seryl-N-(C-5-[deoxy-beta-D-glucosyl]-2,3-dihydroxybenzoyl)-L-serine} + N-(C-5-[deoxy-beta-D-glucosyl]-2,3-dihydroxybenzoyl)-L-serine
